TMSB10: pathway-derived functional interactions
Reactome functional interaction network. Organism: Homo sapiens.

- TMSB10 is acted on by [expression control] RARA.